MNXR183804: reaction in the MetaNetX namespace

Reaction: H(+) + (17S)-hydroperoxy-(4Z,7Z,10Z,13Z,15E,19Z)-docosahexaenoate + NADPH = (17S)-hydroxy-(4Z,7Z,10Z,13Z,15E,19Z)-docosahexaenoate + NADP(+) + H2O
Mass and charge balanced.
EC numbers: 1.11.1.-

The same reaction in each source database:
- ModelSEED rxn41011: NADPH + H+ + (4Z,7Z,10Z,13Z,15E,17S,19Z)-17-hydroperoxydocosa-4,7,10,13,15,19-hexaenoate = H2O + NADP + (4Z,7Z,10Z,13Z,15E,17S,19Z)-17-hydroxydocosa-4,7,10,13,15,19-hexaenoate
